Automatic matches of the figure's words to Homo sapiens gene names (unchecked): NF1, BRAF, PTEN, APC, GSK3B

Caption: The signaling cascades of MAPK, PI3K, and canonical WNT pathways. (A) The NRAS-BRAF MAPK pathway is activated by binding a growth factor (GF) or mitogen to an RTK. Upon activation, the RAS protein phosphorylates (P) MEK1/2, phosphorylating ERK1/2. ERK can then translocate to the nucleus and activate transcription factors which promote proliferation and progression through the cell cycle. NF1 hampers this cell cycle progression by converting RAS to its inactive GDP-bound form. (B) The activation of PI3K signaling by GTP-bound RAS. PI3K activates AKT through phosphorylation using a second messenger (PIP3 not shown). AKT is a kinase that mediates the phosphorylation of protein substrates, subsequently affecting the cell cycle and survival of the tumor cell. PTEN acts as a suppressor of this pathway by dephosphorylating PIP3, thereby blocking the activation of AKT. (C) The canonical WNT signaling pathway and its main effector, β-catenin (β). β-Catenin is activated upon binding a WNT ligand to the G protein-coupled receptor (GPCR), whereby it is prevented from degradation and instead accumulates in the cytoplasm. β-Catenin then relocates to the nucleus, where it acts as a co-activator of transcription of genes such as those related to EMT-like phenotype switching. Created with BioRender.com (accessed on 19 September 2023).
Paper: Exploring the Complex and Multifaceted Interplay between Melanoma Cells and the Tumor Microenvironment. Magdalena Kuras. Int J Mol Sci. 2023 Sep;24(18):14403. PMC10531837, F2
Pathway figure: Exploring the Complex and Multifaceted Interplay between Melanoma Cells and the Tumor Microenvironment
